Ortholog: tryptophan 5-brominase (NADPH)
KEGG ortholog K28723
Symbol: aetF
EC: 1.14.19.82

## Reactions catalysed
  5-Bromo-L-tryptophan + NADPH + Bromide + Oxygen + H+ <=> 5,7-Dibromo-L-tryptophan + NADP+ + 2 H2O (R13744)
  L-Tryptophan + NADPH + Bromide + Oxygen + H+ <=> 5-Bromo-L-tryptophan + NADP+ + 2 H2O (R13631)

## Pathways
  Biosynthesis of various other secondary metabolites (map00997)
  Metabolic pathways (map01100)
  Biosynthesis of secondary metabolites (map01110)

## Modules
  Aetokthonotoxin biosynthesis, tryptophan => aetokthonotoxin (M01073)

## Functional classification
  Enzymes > 1. Oxidoreductases > 1.14  Acting on paired donors, with incorporation or reduction of molecular oxygen > 1.14.19  With oxidation of a pair of donors resulting in the reduction of O2 to two molecules of water > 1.14.19.82  tryptophan 5-brominase (NADPH)

## Cross-references
  COG: COG2072

## References
  Breinlinger S et al. Hunting the eagle killer: A cyanobacterial neurotoxin causes vacuolar myelinopathy. Science 371:371/6536/eaax9050 (2021) doi:10.1126/science.aax9050
  Adak S et al. From Tryptophan to Toxin: Nature's Convergent Biosynthetic Strategy to Aetokthonotoxin. J Am Chem Soc 144:2861-2866 (2022) doi:10.1021/jacs.1c12778
